Data on one enzyme class from the literature (BRENDA)
Reaction and mechanism in Abies grandis: (+)-copalyl diphosphate = abieta-7,13-diene + diphosphate (reactions leading from intermediate abieta-8(14)-en-13-yl cation to product are driven by the electrostatic effect of the ionized diphopshate group) [Wilderman 2007]
Natural substrates and products in Abies grandis: (+)-copalyl-diphosphate -> (-)-abietadiene + diphosphate [Ravn 2000, Peters 2000, Peters 2001, Peters 2002a, Peters 2002b, Peters 2003, Vogel 1996]; copalyl diphosphate => abietadienes + diphosphate (class I terpene synthase reaction) [Zhou 2009]; (+)-copalyl diphosphate -> abieta-7,13-diene + diphosphate [Zhou 2012]
Substrates and products in Abies grandis: 8alpha-hydroxy-17-nor copalyl diphosphate -> 17-normanoyl oxide + diphosphate [Ravn 2000]; (+)-copalyl-diphosphate -> abieta-7,13-diene + abieta-8(14),13(15)-diene + abieta-8(14),12-diene + diphosphate (reaction intermediate is abieta-8(14)-en-13-yl cation) [Wilderman 2007]; geranylgeranyl diphosphate + diphosphate -> (+)-copalyl diphosphate [Criswell 2012]
Metals and ions in Abies grandis: Mg2+ (10 mM selectively enables the conversion of copalyl diphosphate) [Peters 2002a]; K+ (100 mM included in assay medium) [Zhou 2009]; Mg2+ (terpene synthases (TPS) require divalent metal ion co-factors, typically magnesium) [Zhou 2009]
Inhibitors (-) in Abies grandis: geranylgeranyl diphosphate (substrate inhibition) [Peters 2000, Peters 2001]; 14,15-dihydro-15-azageranylgeranyl diphosphate [Peters 2001]; 14,15-dihydro-15-aza-geranylgeranyl diphosphate [Peters 2002a]; geranylgeranyl diphosphate [Peters 2002a]; (13alpha)-N,13-dimethylpodocarp-8(14)-en-13-aminium chloride [Peters 2002b]
KM in Abies grandis: 0.00035 mM for copalyl diphosphate [Peters 2000, Peters 2001]; 0.0004 mM for copalyl diphosphate (D404A) [Peters 2001]; 132 mM for copalyl diphosphate [Peters 2001, Peters 2002a]; 138 mM for copalyl diphosphate (mutant D404A) [Peters 2001]; 0.0002 mM for copalyl diphosphate (mutants D404N, R411A) [Peters 2002a]; 0.0003 mM for copalyl diphosphate (mutants D402A, D402N, D404E) [Peters 2002a]; 0.0004 mM for copalyl diphosphate (mutants W358A, D361A, D404A, D405E) [Peters 2002a]; 0.0005 mM for copalyl diphosphate (mutants D402E, D405E, R454A, E499A Y520A) [Peters 2002a]; 0.0007 mM for copalyl diphosphate (mutants D405N, R365A) [Peters 2002a]; 0.0003 mM for copalyl diphosphate (mutants E773A, E778A) [Peters 2002b]; 0.0004 mM for copalyl diphosphate (wild-type, mutant D766A) [Peters 2002b]; 0.0005 mM for copalyl diphosphate (mutant N765A) [Peters 2002b]; 0.0007 mM for copalyl diphosphate (mutants R762A, E699A, D621A) [Peters 2002b]; 0.0008 mM for copalyl diphosphate (mutants T848A, Y841F) [Peters 2002b]; 0.001 mM for copalyl diphosphate (mutants E589A, R584A) [Peters 2002b]; 0.002 mM for copalyl diphosphate (mutants R586A, T769A) [Peters 2002b]; 0.003 mM for copalyl diphosphate (mutant S721A) [Peters 2002b]; 0.0005 mM for copalyl diphosphate (mutants rAS:K86A/R87A) [Peters 2003]; 0.0007 mM for copalyl diphosphate (mutants ASDELTA:107-868) [Peters 2003]; 0.0009 mM for copalyl diphosphate (mutant rAS:D96A) [Peters 2003]
kcat in Abies grandis: 0.75 s-1 for copalyl diphosphate [Peters 2000]; 2 s-1 for copalyl diphosphate (mutants D361A, D402A, D402E, D404N, D404A, D404E, D404N, D405A, D405E, D405N, D621A, E499A, R365A, R411A, R454A, W358A, Y520A) [Peters 2002a]; 0.05 s-1 for copalyl diphosphate (mutant E589A) [Peters 2002b]; 0.2 s-1 for copalyl diphosphate (mutant E778A) [Peters 2002b]; 0.4 s-1 for copalyl diphosphate (mutant T617A) [Peters 2002b]
Localisation in Abies grandis: soluble [Peters 2000]
Source tissue in Abies grandis: cell culture [Zhou 2009]
Variants in Abies grandis: D404A (unreactive with geranylgeranyl diphosphate) [Peters 2001]; D621A (unreactive with (+)-copalyl diphosphate) [Peters 2001]; D361A (lower turnover with geranylgeranyl diphosphate than wild-type) [Peters 2002a]; D402A (lower turnover with geranylgeranyl diphosphate than wild-type) [Peters 2002a]; D402E (lower turnover with geranylgeranyl diphosphate than wild-type) [Peters 2002a]; D402N (lower turnover with geranylgeranyl diphosphate than wild-type) [Peters 2002a]; D404A [Peters 2002a]; D404E (lower turnover with geranylgeranyl diphosphate than wild-type) [Peters 2002a]; D404N (lower turnover with geranylgeranyl diphosphate than wild-type) [Peters 2002a]; D405A (lower turnover with geranylgeranyl diphosphate than wild-type) [Peters 2002a]; D405E (lower turnover with geranylgeranyl diphosphate than wild-type) [Peters 2002a]; D405N (lower turnover with geranylgeranyl diphosphate than wild-type) [Peters 2002a]; E499A (lower turnover with geranylgeranyl diphosphate than wild-type) [Peters 2002a]; R365A (lower turnover with geranylgeranyl diphosphate than wild-type) [Peters 2002a]; R411A (lower turnover with geranylgeranyl diphosphate than wild-type) [Peters 2002a]; R454A (lower turnover with geranylgeranyl diphosphate than wild-type) [Peters 2002a]; W358A (lower turnover with geranylgeranyl diphosphate than wild-type) [Peters 2002a]; Y520A (lower turnover with geranylgeranyl diphosphate than wild-type) [Peters 2002a]; D621A [Peters 2002b]; D625A (no effect on geranylgeranyl diphosphate reaction, but lower turnover with copalyl diphosphate than wild-type) [Peters 2002b]; D766A (no effect on geranylgeranyl diphosphate reaction, but lower turnover with copalyl diphosphate than wild-type) [Peters 2002b]; D845A (no effect on geranylgeranyl diphosphate reaction, but lower turnover with copalyl diphosphate than wild-type) [Peters 2002b]; E589A (no effect on geranylgeranyl diphosphate reaction, but lower turnover with copalyl diphosphate than wild-type) [Peters 2002b]; E699A (no effect on geranylgeranyl diphosphate reaction, but lower turnover with copalyl diphosphate than wild-type) [Peters 2002b]; E773A (no effect on geranylgeranyl diphosphate reaction, but lower turnover with copalyl diphosphate than wild-type) [Peters 2002b]; E778A (no effect on geranylgeranyl diphosphate reaction, but lower turnover with copalyl diphosphate than wild-type) [Peters 2002b]; N765A (no effect on geranylgeranyl diphosphate reaction, but lower turnover with copalyl diphosphate than wild-type) [Peters 2002b]
Variants in Abies grandis: R584A (no effect on geranylgeranyl diphosphate reaction, but lower turnover with copalyl diphosphate than wild-type) [Peters 2002b]; R586A (no effect on geranylgeranyl diphosphate reaction, but lower turnover with copalyl diphosphate than wild-type) [Peters 2002b]; R762A (no effect on geranylgeranyl diphosphate reaction, but lower turnover with copalyl diphosphate than wild-type) [Peters 2002b]; S721A (no effect on geranylgeranyl diphosphate reaction, but lower turnover with copalyl diphosphate than wild-type) [Peters 2002b]; T617A (no effect on geranylgeranyl diphosphate reaction, but lower turnover with copalyl diphosphate than wild-type) [Peters 2002b]; T769A (no effect on geranylgeranyl diphosphate reaction, but lower turnover with copalyl diphosphate than wild-type) [Peters 2002b]; T848A (no effect on geranylgeranyl diphosphate reaction, but lower turnover with copalyl diphosphate than wild-type) [Peters 2002b]; Y841F (no effect on geranylgeranyl diphosphate reaction, but lower turnover with copalyl diphosphate than wild-type) [Peters 2002b]; DELTA:107-868 (lower turnover with copalyl diphosphate than wild-type) [Peters 2003]; DELTA:85-849 (no turnover with copalyl diphosphate) [Peters 2003]; rAS:D96A (nearly the same turnover with copalyl diphosphate like wild-type) [Peters 2003]; rAS:K86A/R87A (lower turnover with copalyl diphosphate than wild-type) [Peters 2003]; A723S (product is switched from abietadienes to 75% isopimara-7,15-diene + 21% sandaracopimaradiene) [Wilderman 2007]; D621A (eliminates class I activity) [Zhou 2009]; T769A (is active) [Zhou 2009]; T769G (is active) [Zhou 2009]; T769S (is active) [Zhou 2009]; N451A (this mutation reduces class II (protonation-initiated cyclization) activity about 100fold, with essentially no effect on class I (ionization-initiated cyclization) activity) [Zhou 2012]; D621A (this substitution eliminates the subsequently acting class I activity) [Criswell 2012]; H348A/D621A (the mutant also produces 8alpha-hydroxy-copalyl diphosphate from geranylgeranyl diphosphate) [Criswell 2012]
Subunits in Abies grandis: monomer (1 * 80000, SDS-PAGE) [Peters 2000]; monomer [Peters 2001]
Molecular weight in Abies grandis: 80000 Da (gel filtration) [Peters 2000]; 90000 Da (gel filtration) [Peters 2001]
pH optimum in Abies grandis: 8.7 (with copalyl diphosphate as substrate) [Peters 2002a]; 7.2 (assay at) [Zhou 2009]
Temperature optimum in Abies grandis: 30 °C (assay at) [Zhou 2009]
Storage in Abies grandis: -80°C, purified enzyme in 10 mM Bis-Tris, pH 6.8, 10% (v/v) glycerol,150 mM KCl, 10 mM MgCl2, and 5 mM dithiohtreitol, several months, without significant loss of activity [Zhou 2012]
Crystal structure in Abies grandis: hanging drop vapor diffusion method, using 24% (v/v) PEG 8000, 0.1 M sodium citrate, pH 5.1, 0.1 M dibasic ammonium phosphate [Zhou 2012]
Cloning in Abies grandis: expression in Escherichia coli [Ravn 2000, Peters 2000, Vogel 1996]; Site-directed mutagenesis is carried out via PCR amplification with overlapping mutagenic primers, and the mutant genes verify by complete sequencing. The resulting wild type and mutant genes are then transferred via directional recombination to the T7-promoter and N-terminal 6his fusion expression vector pDEST17. Use of the pDEST17 vector results in a 25 amino acid residue linker between the 6 His-tag and the cloned protein. [Zhou 2009]; expressed in Escherichia coli C41 OverExpress and B834(DE3) cells [Zhou 2012]
Purification in Abies grandis: purification using Ni-NTA His-bind resin in batch mode [Zhou 2009]; Mono Q column chromatography and type II ceramic hydroxyapatite column chromatography [Zhou 2012]
Substrates and products in Ginkgo biloba: (+)-copalyl diphosphate -> abieta-7,13-diene + diphosphate (product: products are levopimaradiene, abieta-7,13-diene, and sandaracopimaradiene) [Leonard 2010]
Variants in Ginkgo biloba: A620T (130% of wild-type productivity. Products are 87% levopimaradiene, 11% abieta-7,13-diene, and 2% sandaracopimaradiene) [Leonard 2010]; A727S (inactive) [Leonard 2010]; A729G (2% of wild-type productivity. Product is 100% sandaracopimaradiene) [Leonard 2010]; C618N (20% of wild-type productivity. Products are 91% levopimaradiene, 9% abieta-7,13-diene, and traces of sandaracopimaradiene) [Leonard 2010]; E777A (inactive) [Leonard 2010]; G854T (140% of wild-type productivity. Products are 79% levopimaradiene, 14% abieta-7,13-diene, and 7% sandaracopimaradiene) [Leonard 2010]; I855L (70% of wild-type productivity. Products are 90% levopimaradiene, 7% abieta-7,13-diene, and 3% sandaracopimaradiene) [Leonard 2010]; K723S (180% of wild-type productivity. Products are 90% levopimaradiene, 7% abieta-7,13-diene, and 3% sandaracopimaradiene) [Leonard 2010]; L619F (150% of wild-type productivity. Products are 94% levopimaradiene, 6% abieta-7,13-diene, and traces of sandaracopimaradiene) [Leonard 2010]; L696Q (160% of wild-type productivity. Products are 86% levopimaradiene, 7% abieta-7,13-diene, and 7% sandaracopimaradiene) [Leonard 2010]; M593I (370% of wild-type productivity. Products are 83% levopimaradiene, 12% abieta-7,13-diene, and 5% sandaracopimaradiene) [Leonard 2010]; N769A (inactive) [Leonard 2010]; N838E (220% of wild-type productivity. Products are 92% levopimaradiene, 6% abieta-7,13-diene, and 2% sandaracopimaradiene) [Leonard 2010]; V731L (8% of wild-type productivity. Product is 100% levopimaradiene) [Leonard 2010]; Y700F (500% of wild-type productivity. Products are 80% levopimaradiene, 15% abieta-7,13-diene, and 5% sandaracopimaradiene) [Leonard 2010]; Y700H (40% of wild-type productivity. Products are 71% levopimaradiene, traces of abieta-7,13-diene, and 29% sandaracopimaradiene) [Leonard 2010]; Y700M (500% of wild-type productivity. Products are 80% levopimaradiene, 13% abieta-7,13-diene, and 7% sandaracopimaradiene) [Leonard 2010]; Y700W (400% of wild-type productivity. Products are 85% levopimaradiene, 7% abieta-7,13-diene, and 8% sandaracopimaradiene) [Leonard 2010]
Application in Ginkgo biloba: synthesis (increase of levopimaradiene synthesis in Escherichia coli by amplification of the flux toward isopentenyl diphosphate and dimethylallyl diphosphate precursors and reprogramming the rate-limiting downstream pathway by generating combinatorial mutations in geranylgeranyl diphosphate synthase and levopimaradiene synthase. The most productive pathway, combining precursor flux amplification and mutant synthases, confers approximately 2600fold increase in levopimaradiene levels. A maximum titer of approximately 700 mg/l is obtained by cultivation in a benchscale bioreactor) [Leonard 2010]
Function in Pinus densiflora: physiological function (involved in the 2-C-methyl-D-erythritol 4-phosphate pathway) [Kim 2009]
Expression in Pinus densiflora: down-regulated (after methyl jasmonate treatment initially suppressed) [Kim 2009]; down-regulated (decrease of transcript levels until third day after treatment of trees with 1 mM methyl jasmonate) [Kim 2009]; up-regulated (induced by mechanical wounding) [Kim 2009]; up-regulated (transcript levels 2- or 3fold higher in wood than in other tissues and organs, increase of transcript levels one day after mechanical wounding) [Kim 2009]
Localisation in Pinus densiflora: chloroplast [Kim 2009]
Source tissue in Pinus densiflora: bark [Kim 2009]; needle [Kim 2009]; shoot [Kim 2009]; xylem [Kim 2009]
Subunits in Pinus densiflora: x * 97900, calculated [Kim 2009]
Molecular weight in Pinus densiflora: 97900 Da (x * 97900, calculated) [Kim 2009]
pI in Pinus densiflora: 5.57 (calculated) [Kim 2009]
Cloning in Pinus densiflora: transfection to Arabidopsis thaliana, expression in Escherichia coli mutants [Kim 2009]
Reaction and mechanism in Picea abies: (+)-copalyl diphosphate = abieta-7,13-diene + diphosphate (reaction mechanism proceeds via water quenching of the abieta-8(14)-en-13-yl carbocation, resulting in 13-hydroxy-8(14)-abietene) [Keeling 2011]
Substrates and products in Picea abies: (+)-copalyl-diphosphate -> (-)-abietadiene + levopimaradiene + neoabietadiene + palustradiene + diphosphate (reaction intermediate is C8-sandaracopimaradienyl cation; product: bifunctional levopimaradiene/abietadiene synthase produces a mixture of diterpenes) [Keeling 2008]; (+)-copalyl diphosphate -> (+-)-13-hydroxy-8(14)-abietene + diphosphate (product: initial product of the reaction, thermally unstable. Dehydration of the alcohol products of (+)-copalyl diphosphate, yielding the well established diterpene products levopimaradiene, abietadiene, neoabietadiene, and palustradiene, may occurr due to three conditions of the GC-MS analysis typically used for identification of diterpene synthase products: a hot injector, a hot oven temperature necessary for eluting the compounds, and the high temperature and high energy of the MS and its interface) [Keeling 2011]
Variants in Picea abies: A713S (products are isopimaradiene and sandaracopimaradiene) [Keeling 2008]; G651V (no change in product) [Keeling 2008]; swapping of residues 568640 of isopimaradiene synhase to corresponding residues 560-632 of levopimaradiene/abietadiene synthase results in complete reversion of the product profiles of the two enzymes [Keeling 2008]; V717L (no change in product) [Keeling 2008]; W679L/Y686H/A713S/V717L (products are isopimaradiene and sandaracopimaradiene) [Keeling 2008]; Y686H (no change in product) [Keeling 2008]; Y686H/A713S (main products are isopimaradiene and sandaracopimaradiene) [Keeling 2008]; Y686H/A713S A713S (main products are isopimaradiene and sandaracopimaradiene) [Keeling 2008]; Y686H/A713S/V717L (products are isopimaradiene and sandaracopimaradiene) [Keeling 2008]
Crystal structure in Picea abies: homology model of the second active site of enzyme based on the structure of 5-epiaristolochene synthase from Nicotiana tabacum, Protein Data Bank ID code 5EAT [Keeling 2008]
Substrates and products in Pinus taeda: (+)-copalyl-diphosphate -> (-)-abietadiene + levopimaradiene + neoabietadiene + palustradiene + diphosphate (reaction intermediate is C8-sandaracopimaradienyl cation; product: bifunctional levopimaradiene/abietadiene synthase, about 47% levopimaradiene, 27% abietadiene, 22% neoabietadiene, 3% palustradiene) [Ro 2006]
Localisation in Pinus taeda: endoplasmic reticulum [Ro 2006]; plastid [Ro 2006]
Cloning in Pinus taeda: expression of green fluorescent fusion protein in tobacco cells [Ro 2006]; expression of PtTPS-LAS in pET100 vector [Ro 2006]
Reaction and mechanism in synthetic construct: (+)-copalyl diphosphate = abieta-7,13-diene + diphosphate (gas-phase and enzyme-free post-transition state direct dynamics simulation gas-phase reveal that abietadiene synthase must intervene in order to produce abietadiene selectively, steering this reaction to avoid the generation of a sevenmembered ring containing product which is formed in the enzyme-free reaction) [Siebert 2011]
Source tissue in Picea sitchensis: epithelial cell (resin duct epithelial cells are the main site of diterpene biosynthesis in Sitka spruce, diterpenoid biosynthesis is induced in cortical resin duct epithelial cells early upon treatment with methyljasmonate, and immature developing traumatic resin duct epithelial cells produce levopimaradiene/abietadiene synthase) [Zulak 2010]

Enzyme: EC 4.2.3.18: abieta-7,13-diene synthase.
Synonyms: (-)-abietadiene synthase, abietadiene cyclase, abietadiene synthase, abietadiene/levopimaradiene synthase, AGAS, cyclase, abietadiene, PaLAS, PdABS, PtTPS-LAS, TPS-LAS
KEGG pathways: Biosynthesis of secondary metabolites; Diterpenoid biosynthesis
MetaCyc pathways: abietic acid biosynthesis; dehydroabietic acid biosynthesis
Protein in Abies grandis: studied in [Ravn 2000, Peters 2000, Peters 2001, Peters 2002a, Peters 2002b, Ravn 2002, Peters 2003, Vogel 1996, Zhou 2009]; AS (Q38710) [Wilderman 2007, Zhou 2012, Criswell 2012]
Names used in Abies grandis: abietadiene synthase [Zhou 2009, Zhou 2012, Criswell 2012]; AGAS [Zhou 2009]
Protein in Ginkgo biloba: studied in [Leonard 2010]
Protein in Pinus densiflora: ABS (B9U4U8) (ABS (B9U4U8): putative) [Kim 2009]
Names used in Pinus densiflora: abietadiene synthase [Kim 2009]; PdABS [Kim 2009]
Protein in Picea abies: TPS-LAS (Q675L4) (bifunctional levopimaradiene/abietadiene synthase) [Keeling 2008]; bifunctional levopimaradiene/abietadiene synthase [Keeling 2011]
Names used in Picea abies: PaLAS [Keeling 2011]
Protein in Pinus taeda: LPS (Q50EK2) [Ro 2006]
Names used in Pinus taeda: abietadiene/levopimaradiene synthase [Ro 2006]; PtTPS-LAS [Ro 2006]; TPS-LAS [Ro 2006]
Protein in synthetic construct: enzyme-free system [Siebert 2011]
Protein in Picea sitchensis: bifunctional levopimaradiene/abietadiene synthase [Zulak 2010]

References:
[Ravn 2000] Ravn, M.M.; Coates, R.M.; Flory, J.E.; Peters, R.J.; Croteau, R. Stereochemistry of the cyclization-rearrangement of (+)-copalyl diphosphate to (-)-abietadiene catalyzed by recombinant abietadiene synthase from Abies grandis (2000), Org. Lett., 2, 573-576.
[Peters 2000] Peters, R.J.; Flory, J.E.; Jetter, R.; Ravn, M.M.; Lee, H.J.; Coates, R.M.; Croteau, R.B. Abietadiene synthase from grand fir (Abies grandis): characterization and mechanism of action of the "pseudomature" recombinant enzyme (2000), Biochemistry, 39, 15592-15602.
[Peters 2001] Peters, R.J.; Ravn, M.M.; Coates, R.M.; Croteau, R.B. Bifunctional abietadiene synthase: Free diffusive transfer of the (+)-copalyl diphosphate intermediate between two distinct active sites (2001), J. Am. Chem. Soc., 123, 8974-8978.
[Peters 2002a] Peters, R.J.; Croteau, R.B. Abietadiene synthase catalysis: conserved residues involved in protonation-initiated cyclization of geranylgeranyl diphosphate to (+)-copalyl diphosphate (2002), Biochemistry, 41, 1836-1842.
[Peters 2002b] Peters, R.J.; Croteau, R.B. Abietadiene synthase catalysis: mutational analysis of a prenyl diphosphate ionization-initiated cyclization and rearrangement (2002), Proc. Natl. Acad. Sci. USA, 99, 580-584.
[Ravn 2002] Ravn, M.M.; Peters, R.J.; Coates, R.M.; Croteau, R. Mechanism of abietadiene synthase catalysis: stereochemistry and stabilization of the cryptic pimarenyl carbocation intermediates (2002), J. Am. Chem. Soc., 124, 6998-7006.
[Peters 2003] Peters, R.J.; Carter, O.A.; Zhang, Y.; Matthews, B.W.; Croteau, R.B. Bifunctional abietadiene synthase: mutual structural dependence of the active sites for protonation-initiated and ionization-initiated cyclizations (2003), Biochemistry, 42, 2700-2707.
[Vogel 1996] Vogel, B.S.; Wildung, M.R.; Vogel, G.; Croteau, R. Abietadiene synthase from grand fir (Abies grandis). cDNA isolation, characterization, and bacterial expression of a bifunctional diterpene cyclase involved in resin acid biosynthesis (1996), J. Biol. Chem., 271, 23262-23268.
[Ro 2006] Ro, D.K.; Bohlmann, J. Diterpene resin acid biosynthesis in loblolly pine (Pinus taeda): Functional characterization of abietadiene/levopimaradiene synthase (PtTPS-LAS) cDNA and subcellular targeting of PtTPS-LAS and abietadienol/abietadienal oxidase (PtAO, CYP720B1) (2006), Phytochemistry, 67, 1572-1578.
[Wilderman 2007] Wilderman, P.R.; Peters, R.J. A single residue switch converts abietadiene synthase into a pimaradiene specific cyclase (2007), J. Am. Chem. Soc., 129, 15736-15737.
[Keeling 2008] Keeling, C.I.; Weisshaar, S.; Lin, r.P.C.; Bohlmann, J. Functional plasticity of paralogous diterpene synthases involved in conifer defense (2008), Proc. Natl. Acad. Sci. USA, 105, 1085-1090.
[Zhou 2009] Zhou, K.; Peters, R.J. Investigating the conservation pattern of a putative second terpene synthase divalent metal binding motif in plants (2009), Phytochemistry, 70, 366-369.
[Kim 2009] Kim, Y.B.; Kim, S.M.; Kang, M.K.; Kuzuyama, T.; Lee, J.K.; Park, S.C.; Shin, S.C.; Kim, S.U. Regulation of resin acid synthesis in Pinus densiflora by differential transcription of genes encoding multiple 1-deoxy-D-xylulose 5-phosphate synthase and 1-hydroxy-2-methyl-2-(E)-butenyl 4-diphosphate reductase genes (2009), Tree Physiol., 29, 737-749.
[Siebert 2011] Siebert, M.R.; Zhang, J.; Addepalli, S.V.; Tantillo, D.J.; Hase, W.L. The need for enzymatic steering in abietic acid biosynthesis: gas-phase chemical dynamics simulations of carbocation rearrangements on a bifurcating potential energy surface (2011), J. Am. Chem. Soc., 133, 8335-8343.
[Keeling 2011] Keeling, C.I.; Madilao, L.L.; Zerbe, P.; Dullat, H.K.; Bohlmann, J. The primary diterpene synthase products of Picea abies levopimaradiene/abietadiene synthase (PaLAS) are epimers of a thermally unstable diterpenol (2011), J. Biol. Chem., 286, 21145-21153.
[Zulak 2010] Zulak, K.G.; Dullat, H.K.; Keeling, C.I.; Lippert, D.; Bohlmann, J. Immunofluorescence localization of levopimaradiene/abietadiene synthase in methyl jasmonate treated stems of Sitka spruce (Picea sitchensis) shows activation of diterpenoid biosynthesis in cortical and developing traumatic resin ducts (2010), Phytochemistry, 71, 1695-1699.
[Leonard 2010] Leonard, E.; Ajikumar, P.K.; Thayer, K.; Xiao, W.H.; Mo, J.D.; Tidor, B.; Stephanopoulos, G.; Prather, K.L. Combining metabolic and protein engineering of a terpenoid biosynthetic pathway for overproduction and selectivity control (2010), Proc. Natl. Acad. Sci. USA, 107, 13654-13659.
[Zhou 2012] Zhou, K.; Gao, Y.; Hoy, J.A.; Mann, F.M.; Honzatko, R.B.; Peters, R.J. Insights into diterpene cyclization from structure of bifunctional abietadiene synthase from Abies grandis (2012), J. Biol. Chem., 287, 6840-6850.
[Criswell 2012] Criswell, J.; Potter, K.; Shephard, F.; Beale, M.H.; Peters, R.J. A single residue change leads to a hydroxylated product from the class II diterpene cyclization catalyzed by abietadiene synthase (2012), Org. Lett., 14, 5828-5831.